Relations of Homo sapiens RNU4ATAC in Comparative Toxicogenomics Database, through Pathway Commons

RNU4ATAC is affected by Lactic Acid [PMID 30851411]; doxorubicin [PMID 29803840]; herbicide [PMID 28711546]; potassium chromate [PMID 22714537]; versicolorin A [PMID 32106047].